UDP-3-O-[(3R)-3-hydroxydecanoyl]-alpha-D-glucosamine (cpd46153) in ModelSEED biochemistry

formula C25H42N3O18P2, charge -1, mass 734.564; SMILES CCCCCCC[C@@H](O)CC(=O)O[C@@H]1[C@@H]([NH3+])[C@@H](OP(=O)([O-])OP(=O)([O-])OC[C@H]2O[C@@H](n3ccc(=O)[nH]c3=O)[C@H](O)[C@@H]2O)O[C@H](CO)[C@H]1O; InChIKey ZXQUJPKYBOLRGO-HBWRTEFESA-M

MetaCyc CPD-22406

Formed in:
- H2O + UDP-3-O-[(3R)-3-hydroxydecanoyl]-N-acetyl-alpha-D-glucosamine <=> Acetate + UDP-3-O-[(3R)-3-hydroxydecanoyl]-alpha-D-glucosamine (rxn60688)
Consumed in:
- D-3-Hydroxydodecanoyl-[acp] + UDP-3-O-[(3R)-3-hydroxydecanoyl]-alpha-D-glucosamine <=> ACP + UDP-2-N-[(3R)-3-hydroxydodecanoyl]-3-O-[(3R)-3-hydroxydecanoyl]-alpha-D-glucosamine (rxn57539)